RELB: innate immunity interactions
Curated in InnateDB. Organism: Homo sapiens.

- AHR physically interacts with RELB (physical interaction). coimmunoprecipitation, monocyte, histiocytic lymphoma cell, PMID 17823304
- CCL17 interacts with RELB (physical association; CCL17 dna). chromatin immunoprecipitation assays, dendritic cell, bone marrow, PMID 19122653
- CCL22 interacts with RELB (physical association; CCL22 dna). chromatin immunoprecipitation assays, dendritic cell, bone marrow, PMID 19122653; chromatin immunoprecipitation assay, dendritic cell, PMID 12820969
- CCL22 physically interacts with RELB (physical interaction; CCL22 dna). chromatin immunoprecipitation assays, immature myeloid dendritic cell, peripheral blood mononuclear cell, PMID 12820969
- CYP1A1 physically interacts with RELB (physical interaction; CYP1A1 dna). electrophoretic mobility supershift assay, monocyte, histiocytic lymphoma cell, PMID 17823304
- Complex of 3 interactors (physical association). chromatin immunoprecipitation assays, immature myeloid dendritic cell, peripheral blood mononuclear cell, PMID 12820969
- Complex of 3 interactors (physical association). coimmunoprecipitation, epithelial cell, colonic adenocarcinoma cell line, PMID 12709443
- Complex of 3 interactors (physical association). electrophoretic mobility supershift assay, PMID 14507914
- Complex of 3 interactors (physical association; CCL1 dna). electrophoretic mobility supershift assay, monocyte, histiocytic lymphoma cell, PMID 17900530
- Complex of 3 interactors (physical association; CXCL13 dna). electrophoretic mobility supershift assay, monocyte, histiocytic lymphoma cell, PMID 17823304; electrophoretic mobility supershift assay, monocyte, histiocytic lymphoma cell, PMID 17900530
- Complex of 3 interactors (physical association; IRF3 dna). electrophoretic mobility supershift assay, monocyte, histiocytic lymphoma cell, PMID 17900530
- Complex of 3 interactors (physical association; RELB dna). electrophoretic mobility shift assay, epithelial cell, cervical cancer cell line, PMID 15722553
- Complex of 3 interactors (physical association; TNF dna). chromatin immunoprecipitation assay, peripheral blood, PMID 21245135
- Complex of 3 interactors (physical association; TNFSF13B dna). electrophoretic mobility supershift assay, monocyte, histiocytic lymphoma cell, PMID 17823304; electrophoretic mobility supershift assay, monocyte, histiocytic lymphoma cell, PMID 17900530
- IFNB1 interacts with RELB (physical association; IFNB1 dna). affinity chromatography technology, macrophage, peripheral blood mononuclear cell, PMID 15699120
- IL12B interacts with RELB (physical association; IL12B dna). chromatin immunoprecipitation assays, dendritic cell, bone marrow, PMID 19122653
- IL12B physically interacts with RELB (physical interaction; IL12B dna). chromatin immunoprecipitation assays, immature myeloid dendritic cell, peripheral blood mononuclear cell, PMID 12820969
- IL28B interacts with RELB (physical association; IL28B dna). affinity chromatography technology, dendritic cell, monocyte-derived dendritic cell, PMID 17785777
- IL29 interacts with RELB (physical association; IL29 dna). affinity chromatography technology, dendritic cell, monocyte-derived dendritic cell, PMID 17785777
- IL8 physically interacts with RELB (physical interaction; IL8 dna). electrophoretic mobility supershift assay, monocyte, histiocytic lymphoma cell, PMID 17823304
- IRF4 interacts with RELB (physical association). affinity chromatography technology, dendritic cell, PMID 16272311; unspecified method, PMID 16272311
- NFKB1 interacts with RELB (physical association). coimmunoprecipitation, epithelial cell, cervical cancer cell line, PMID 18321863; tandem affinity purification, PMID 14743216; affinity chromatography technology, PMID 14743216; affinity chromatography technology, PMID 17962807
- NFKB1 physically interacts with RELB (physical interaction). coimmunoprecipitation, B cell, Burkitt lymphoma cell line, PMID 7925301; two hybrid, PMID 9315679; two hybrid, PMID 21988832
- NFKB1 physically interacts with RELB (physical interaction; RELB dna). coimmunoprecipitation, B cell, Burkitt lymphoma cell line, PMID 7925301; two hybrid, PMID 9315679; two hybrid, PMID 21988832
- NFKB2 interacts with RELB (physical association). coimmunoprecipitation, lymphocyte, peripheral blood, PMID 12927781; anti tag coimmunoprecipitation, T cell, T-lymphocyte cell line, PMID 17548614; coimmunoprecipitation, T cell, T-lymphocyte cell line, PMID 17548614; coimmunoprecipitation, T cell, anaplastic large cell lymphoma cell, PMID 16108830; tandem affinity purification, PMID 14743216; affinity chromatography technology, PMID 14743216; affinity chromatography technology, PMID 22864569; affinity chromatography technology, PMID 22388891; affinity chromatography technology, PMID 17962807
- NFKBIA interacts with RELB (physical association). chromatin immunoprecipitation assays, monocyte, peripheral blood, PMID 19020113
- NFKBIA physically interacts with RELB (physical interaction). chromatin immunoprecipitation assays, immature myeloid dendritic cell, peripheral blood mononuclear cell, PMID 12820969
- PDE8A physically interacts with RELB (physical interaction). anti tag coimmunoprecipitation, kidney cell line, PMID 15596729
- RAC1 physically interacts with RELB (physical interaction). anti tag coimmunoprecipitation, epithelial cell, colorectal adenocarcinoma cell line, PMID 16551621
- REL physically interacts with RELB (physical interaction). coimmunoprecipitation, B cell, Burkitt lymphoma cell line, PMID 12657634
- RELB interacts with ANAPC1 (physical association; ANAPC1 dna). chromatin immunoprecipitation assay, fibroblast, dermis, PMID 25255445
- RELB interacts with BCL10 (physical association). antisense oligonucleotides, epithelial cell, colonic mucosa, PMID 22579587; chromatin immunoprecipitation assay, epithelial cell, colonic mucosa, PMID 22579587
- RELB interacts with CCL19 (physical association). unspecified method, PMID 17182562; chromatin immunoprecipitation assay, dendritic cell, PMID 12820969
- RELB interacts with CDK6 (physical association; CDK6 dna). chromatin immunoprecipitation assay, fibroblast, dermis, PMID 25255445
- RELB interacts with EZH2 (physical association; EZH2 dna). chromatin immunoprecipitation assay, fibroblast, dermis, PMID 25255445
- RELB interacts with IL1B (physical association; IL1B dna). chromatin immunoprecipitation assays, dendritic cell, bone marrow, PMID 19122653
- RELB interacts with PSMA5 (physical association; PSMA5 dna). chromatin immunoprecipitation assay, fibroblast, dermis, PMID 25255445
- RELB interacts with RELA (physical association). tandem affinity purification, PMID 14743216; anti bait coimmunoprecipitation, dendritic cell, bone marrow, PMID 19122653; affinity chromatography technology, PMID 14743216; affinity chromatography technology, PMID 21884980; proximity ligation assay, PMID 25241761
- RELB interacts with SIRT1 (physical association). anti bait coimmunoprecipitation, monocyte, peripheral blood, PMID 21245135
- RELB interacts with SIRT1 (transcriptional regulation). chromatin immunoprecipitation assay, monocyte, peripheral blood, PMID 21245135
- RELB physically interacts with BIRC3 (physical interaction; BIRC3 dna). chromatin immunoprecipitation assays, epithelial cell, connective tissue, PMID 16982744; electrophoretic mobility supershift assay, epithelial cell, connective tissue, PMID 16982744
- RELB physically interacts with CCL19 (physical interaction; CCL19 dna). chromatin immunoprecipitation assays, immature myeloid dendritic cell, peripheral blood mononuclear cell, PMID 12820969; affinity chromatography technology, monocyte, peripheral blood mononuclear cell, PMID 17182562
- RELB physically interacts with CCL5 (physical interaction; CCL5 dna). chromatin immunoprecipitation assays, immature myeloid dendritic cell, peripheral blood mononuclear cell, PMID 12820969
- RELB physically interacts with DAXX (physical interaction). anti tag coimmunoprecipitation, epithelial cell, breast adenocarcinoma cell line, PMID 16982744
- RELB physically interacts with NFKB2 (physical interaction). anti tag coimmunoprecipitation, epithelial cell, colorectal adenocarcinoma cell line, PMID 16551621; coimmunoprecipitation, B cell, Burkitt lymphoma cell line, PMID 7925301
- RELB physically interacts with NFKB2 (physical interaction). chromatin immunoprecipitation assays, immature myeloid dendritic cell, peripheral blood mononuclear cell, PMID 12820969
- RELB physically interacts with RELA (physical interaction). coimmunoprecipitation, monocyte, peripheral blood, PMID 16951372; coimmunoprecipitation, T cell, T-lymphocyte cell line, PMID 12657634
- RELB physically interacts with RELA (physical interaction; RELB dna). chromatin immunoprecipitation assays, epithelial cell, cervical cancer cell line, PMID 15722553; electrophoretic mobility supershift assay, PMID 15722553
- SKP2 physically interacts with RELB (physical interaction; SKP2 dna). chromatin immunoprecipitation assays, epithelial cell of pancreas, pancreatic adenocarcinoma cell line, PMID 15596805